# Cad (carbamoyl-phosphate synthetase 2, aspartate transcarbamylase, and dihydroorotase)

Organism: Cricetulus griseus
Source: PhosphoSitePlus regulatory sites

Modified sites with a known effect (2):
- T456 phosphorylation: KVYFLPItPHYVTQV | function: enzymatic activity, induced | PMID 10659854
- T1037 phosphorylation: QQCRVLGtSPEAIDS | function: enzymatic activity, induced | PMID 11986331

Protein type: Amino Acid Metabolism - alanine, aspartate and glutamate; EC 2.1.3.2; EC 3.5.2.3; EC 6.3.5.5; Hydrolase; KINASE; Ligase; Nucleotide Metabolism - pyrimidine; Transferase
UniProt: P08955
